Glutathione biosynthesis in Lactiplantibacillus plantarum
Subsystem of Ankrah2021 - Genome scale metabolic model of Drosophila gut microbe Lactobacillus plantarum (BioModels MODEL2002040006), a genome-scale metabolic model of Lactiplantibacillus plantarum. It holds 2 reactions and 2 genes.

reaction | equation | compartment | EC | gene rule | PMID
GLUCYS: Gamma-glutamylcysteine synthetase | ATP + L-Cysteine + L-Glutamate → ADP + gamma-L-Glutamyl-L-cysteine + H+ + Phosphate | cytoplasm | 6.3.2.2 | LpDm1_0476 or LpDm1_0493 | -
GTHS: Glutathione synthetase | ATP + gamma-L-Glutamyl-L-cysteine + Glycine → ADP + Reduced glutathione + H+ + Phosphate | cytoplasm | 6.3.2.3 | LpDm1_0493 | -

Genes: LpDm1_0476, LpDm1_0493